# (3S)-1,2-Diazinane-3-carboxylate
KEGG compound C22456
Also called: (3S)-Pyridazin-3-carboxylate; L-Piperazate

## Properties
- Formula: C5H10N2O2
- Exact mass: 130.0742
- Mol weight: 130.15

## Reactions
- N5-Hydroxy-L-ornithine <=> (3S)-1,2-Diazinane-3-carboxylate + H2O (R12913, EC 4.8.1.1)

## Cross-references
- PubChem: 497619815
